5-Hydroxy-L-tryptophan (cpd00490) in ModelSEED biochemistry

formula C11H12N2O3, charge 0, mass 220.0; SMILES [NH3+][C@@H](Cc1c[nH]c2ccc(O)cc12)C(=O)[O-]; InChIKey LDCYZAJDBXYCGN-VIFPVBQESA-N

Synonyms: (2S)-2-azaniumyl-3-(5-hydroxy-1H-indol-3-yl)propanoate; Oxitriptan

KEGG C00643; ChEBI 58266; BiGG 5htrp

Formed in:
- O2 + L-Tryptophan + Tetrahydrobiopterin => H2O + Dihydrobiopterin + 5-Hydroxy-L-tryptophan (rxn01325, EC 1.14.16.4)
- O2 + L-Tryptophan + Tetrahydrobiopterin => 5-Hydroxy-L-tryptophan + 4a-Hydroxytetrahydrobiopterin (rxn04991, EC 1.14.16.4)
Consumed in:
- 2-Oxoglutarate + 5-Hydroxy-L-tryptophan <=> L-Glutamate + 5-Hydroxyindolepyruvate (rxn01947, EC 2.6.1.27)
- H+ + 5-Hydroxy-L-tryptophan => CO2 + Serotonin (rxn01948, EC 4.1.1.28)
- O2 + 5-Hydroxy-L-tryptophan => 5-Hydroxy-N-formylkynurenine (rxn01949, EC 1.13.11.52)